Ligand: pimozide
Type: synthetic organic, approved drug

Targets:
- 5-HT1A receptor [HTR1A] (antagonist; pKi 6.8; human; PMID 9760039)
- 5-HT2A receptor [HTR2A] (antagonist; pKi 7.1-7.7; human; PMID 12629531, 12176106)
- 5-HT6 receptor [Htr6] (antagonist; pKi 7.2; rat; PMID 7908055)
- 5-HT7 receptor [Htr7] (antagonist, non-selective; pKi 9.3; rat; PMID 7908055)
- Cav3.1 [Cacna1g] (channel blocker, antagonist; pIC50 7.5; rat; PMID 11784784)
- Cav3.2 [Cacna1h] (channel blocker, pore blocker; pIC50 7.3; rat; PMID 11784784)
- Cav3.2 [CACNA1H] (channel blocker, pore blocker; pIC50 6.8; human; PMID 36075145)
- Cav3.3 [CACNA1I] (channel blocker, antagonist; pIC50 7.5; human; PMID 11784784)
- D2 receptor [DRD2] (antagonist; pKi 7.0-8.8; human; PMID 8301582, 1354163)
- D2 receptor [Drd2] (antagonist; pKi 7.6; rat; PMID 1975644)
- D3 receptor [Drd3] (antagonist; pKi 7.4; rat; PMID 1975644)
- D3 receptor [DRD3] (antagonist; pKi 7.0-8.6; human; PMID 8301582, 1354163)
- H1 receptor [HRH1] (antagonist; pKi 6.2; human; PMID 12629531)
- Kir3.2 [Kcnj6] (gating inhibitor, antagonist; pEC50 5.5; mouse; Data obtained using Kir3.1/3.2 heteromer; PMID 10780978)
- Kv1.8 [KCNA10] (channel blocker; pIC50 6.5; human; PMID 10836990)